TAFAZZIN (Homo sapiens): relations recorded in Recon X
These relations were computed from reaction records, so a cited paper may support only one of the underlying steps.

TAFAZZIN catalyses a step that follows the step catalysed by ACAA2 [PMID 6361812, 8132483, 14598172, 20195903, 20490924]; ACADM [PMID 6361812, 8132483, 14598172, 20195903, 20490924]; ACSM1 [PMID 3297476, 6361812, 8132483, 11470804, 14598172]; BBOX1 [PMID 6361812, 8132483, 9753662, 14598172]; CPT1A [PMID 44, 3955080, 6361812, 7551818, 7977144, 8132483 and 31 more]; CPT1B [PMID 44, 3955080, 6361812, 7551818, 7977144, 8132483 and 31 more]; CPT1C [PMID 44, 3955080, 6361812, 7551818, 7977144, 8132483 and 31 more]; CPT2 [PMID 44, 3955080, 6361812, 7551818, 7977144, 8132483 and 31 more]; ECHS1 [PMID 6361812, 8132483, 14598172, 20195903, 20490924]; HADH [PMID 6361812, 8132483, 14598172, 20195903, 20490924]; IDH1 [PMID 1735445, 1988962, 2355017, 6361812, 7892212, 8132483 and 1 more]; IDH2 [PMID 1735445, 1988962, 2355017, 6361812, 7892212, 8132483 and 1 more]; SLC22A5 [PMID 6361812, 8132483, 9933568, 12827517, 12883891, 14598172]; SLC25A20 [PMID 6361812, 8132483, 14598172].
TAFAZZIN catalyses a step that precedes the step catalysed by CPT1A [PMID 6361812, 8132483, 14598172, 18175080, 20591710]; CPT1B [PMID 6361812, 8132483, 14598172, 18175080, 20591710]; CPT1C [PMID 6361812, 8132483, 14598172, 18175080, 20591710]; CPT2 [PMID 6361812, 8132483, 14598172, 18175080, 20591710]; CRAT [PMID 3759988, 6361812, 8132483, 11257506, 14598172]; SLC25A20 [PMID 6361812, 8132483, 14598172]; SPR [PMID 1735445, 1988962, 2355017, 6361812, 7892212, 8132483 and 1 more].
TAFAZZIN controls transport of the chemical (R)-carnitine [PMID 6361812, 8132483, 14598172]; butyryl-CoA(4-) [PMID 6361812, 8132483, 14598172].